Proposed mechanisms by which AKI induces cytoresistance against further ischemic or toxic insults
‘Biologic memory’ in response to acute kidney injury: cytoresistance, toll-like receptor hyper-responsiveness and the onset of progressive renal disease. Richard A. Zager. Nephrol Dial Transplant. 2013 Aug;28(8):1985-1993. PMC3765022, F1

Proposed mechanisms by which AKI induces cytoresistance against further ischemic or toxic insults. Four pathways by which AKI can initiate renal resistance are presented. The most prominently mentioned in the literature is AKI-initiated stress protein production, particularly within the HSP family (far right). Most notable are the induction of HSP 70/72 and HSP-32 (more commonly referred to as ‘HO-1’). In addition, recent work has revealed that AKI can initiate a ‘renal hepatization’ response, leading to the activation of the albumin, alpha fetoprotein, haptoglobin and hemopexin genes within proximal tubule cells. Since these four genes are typically active only in the liver, this ‘renal hepatization’ response suggests that injured proximal tubules assume features of an hepatic phenotype (up-regulation of normally silent genes in the kidney). Because each of these four proteins can exert cytoprotective and/or anti-inflammatory effects, they may contribute to the cytoresistant state. AKI can also impact lipid, and not just ‘stress protein’ expression. For example, AKI activates the HMG CoA reductase pathway, leading to increased cholesterol content within proximal tubule cell membranes. This decreases membrane fluidity, and thus protects the membrane from rupture during the evolution of necrotic cell death. Activation of the sphingomyelinase (SMase) may also occur, leading to the production of cytoprotective sphingosine and sphingosine-1 phosphate. Additional protective pathways include a suppression of nephrotoxin uptake due to decreased brush border and OAT/cation transport pathways. Independent of cytoprotectve protein and lipid synthesis, uremia, per se, may confer cytoprotection via the retention of low-molecular ‘uremic compounds' that possess cytoprotective properties. Finally, uremia is associated with an increase in solute loads per nephron (due to a decrease in functional nephrons, thereby increasing the loads of urea, NaCl, etc. per nephron). Thus, this imposes a relative solute diuresis per functional nephron, potentially decreasing cast formation. In concert, these factors act to initiate and maintain a cytoresistant state.

Candidate Homo sapiens genes, from OCR of the figure and alias matching: HSP90B2P, HSPA1A, HSPA1B, HSPA4, HMOX1
